BAG6-HSPA2 complex
Homo sapiens, CORUM

Functions: spermatogenesis; regulation of protein folding
Cell line: spermatozoa
Purification: coimmunoprecipitation
Reference: PMID 26153132

Subunits (2):
- BAG6 (BAG cochaperone 6): Large proline-rich protein BAG6
- HSPA2 (heat shock protein family A (Hsp70) member 2): Heat shock-related 70 kDa protein 2
